U3 small nucleolar RNA-associated protein NOL7
KEGG ortholog K27687
Symbol: NOL7

Genes in model organisms
Homo sapiens (human): NOL7
Mus musculus (house mouse): Nol7
